Pathway figure: Interplay Between Reactive Oxygen/Reactive Nitrogen Species and Metabolism in Vascular Biology and Disease
Paper: Interplay Between Reactive Oxygen/Reactive Nitrogen Species and Metabolism in Vascular Biology and Disease. Masuko Ushio-Fukai, et al. Antioxid Redox Signal.  June 1, 2021;34(16):1319-1354. PMC8418449, F1

Caption: Role of metabolism in cellular function. Metabolism regulates cellular function by integrating energy production, biosynthesis, control of redox state, cell signaling, and transcription. The main metabolic task is to produce ATP to meet energetic demands for cellular function via glycolysis, oxidative phosphorylation and the TCA cycle. Metabolism is also necessary for biosynthetic pathways, including the PPP for nucleotide synthesis, as well as the glycerolipid synthesis pathway (lipid synthesis) and serine biosynthesis pathway. Metabolic pathways also regulate the intracellular redox state by controlling NAD(P)+/NAD(P)H pools and GSH to fuel the TRX/GSH antioxidant defense system. NADPH is derived from PPP, IDHs, MEs, and 1C metabolism, whereas GSH is derived from glutaminolysis. Further, metabolism regulates ETC to produce mitoROS. Finally, metabolism influences signaling and transcription by regulating post-translational modification (e.g., glycosylation via the hexosamine biosynthetic pathway), epigenetic modification, and metabolite signaling. 1C, one-carbon; ATP, adenosine triphosphate; ETC, electron transport chain; GSH, glutathione; ME, malic enzyme; mitoROS, mitochondrial ROS; NADPH, nicotinamide adenine dinucleotide phosphate; PPP, pentose phosphate pathway; ROS, reactive oxygen species; TCA, tricarboxylic acid; TRX, thioredoxin. Color images are available online.
